# KDR, basic helix-loop-helix protein KIDARI (Arabidopsis thaliana)

Lipid-related gene in the LIPID MAPS Proteome Database (LMP011393). Gene ID 839585. UniProt Q8GW32.

Synonyms: KIDARI
Alternate names: basic helix-loop-helix protein KIDARI
Summary: Encodes a basic helix-loop-helix (bHLH) protein involved in blue/far-red light signaling. Physically interacts with HFR1 and negatively regulates its activity.
Function: Atypical and probable non DNA-binding bHLH transcription factor that regulates light-mediated responses in day light conditions by binding and inhibiting the activity of the bHLH transcription factor HFR1, a critical regulator of light signaling and shade avoidance. Forms non-functional heterodimers with HFR1, causing liberation and activation of PIF4 from the transcriptionally inactive HFR1-PIF4 complex. {ECO:0000269 PubMed:16786307, ECO:0000269 PubMed:23224238}.
Induction: Circadian regulation with a peak of expression at midday. {ECO:0000269 PubMed:16786307}.
Similarity: Contains 1 bHLH (basic helix-loop-helix) domain. {ECO:0000255 PROSITE-ProRule:PRU00981}.
Subcellular Location: Cytoplasm {ECO:0000269 PubMed:23224238}. Nucleus {ECO:0000255 PROSITE-ProRule:PRU00981, ECO:0000269 PubMed:23224238}.
Subunit: Interacts with HFR1. {ECO:0000269 PubMed:16786307, ECO:0000269 PubMed:23224238}.
Domains: Myc-type, basic helix-loop-helix (bHLH) domain